# endoplasmic reticulum Man9GlcNAc2 1,2-alpha-mannosidase
EC 3.2.1.209
Class: Hydrolases > Glycosylases > Glycosidases, i.e. enzymes that hydrolyse O- and S-glycosyl compounds
Systematic name: Man9GlcNAc2-[protein]2-alpha-mannohydrolase (configuration-inverting)
Also called: MAN1B1 (gene name); MNS1 (gene name); MNS3 (gene name)

Reaction
* Man9GlcNAc2-[protein] + H2O = Man8GlcNAc2-[protein] (isomer 8A1,2,3B1,3) + D-mannopyranose

Reactions in KEGG
* H2O + G00011 <=> D-Mannose + G10694 (R06722)
* G00374 + H2O <=> G00272 + D-Mannose (R12477)

Substrates
* Man9GlcNAc2-[protein]; H2O

Products
* Man8GlcNAc2-[protein] (isomer 8A1,2,3B1,3); D-mannopyranose

Pathways
* N-Glycan biosynthesis (map00510)
* Various types of N-glycan biosynthesis (map00513)
* Metabolic pathways (map01100)

Comment
* The enzyme, located in the endoplasmic reticulum, primarily trims a single alpha-1,2-linked mannose residue from Man9GlcNAc2 to produce Man8GlcNAc2 isomer 8A1,2,3B1,3 (the names of the isomers listed here are based on a nomenclature system proposed by Prien et al [7]). The removal of the single mannosyl residue occurs in all eukaryotes as part of the processing of N-glycosylated proteins, and is absolutely essential for further elongation of the outer chain of properly-folded N-glycosylated proteins in yeast. In addition, the enzyme is involved in glycoprotein quality control at the ER quality control compartment (ERQC), helping to target misfolded glycoproteins for degradation. When present at very high concentrations in the ERQC, the enzyme can trim the carbohydrate chain further to Man(5-6)GlcNAc2.

Orthologs
* endoplasmic reticulum Man9GlcNAc2 1,2-alpha-mannosidase (MAN1B, MNS3, K23741): human MAN1B1; budding yeast MNS1; Arabidopsis MNS3

History
* EC 3.2.1.209 created 2019

References
* Jelinek-Kelly S and Herscovics A. Glycoprotein biosynthesis in Saccharomyces cerevisiae. Purification of the alpha-mannosidase which removes one specific mannose residue from Man9GlcNAc. J Biol Chem 263:14757-63 (1988) PMID:3049586
* Ziegler FD and Trimble RB. Glycoprotein biosynthesis in yeast: purification and characterization of the endoplasmic reticulum Man9 processing alpha-mannosidase. Glycobiology 1:605-14 (1991) PMID:1822240
* Gonzalez DS et al. Identification, expression, and characterization of a cDNA encoding human endoplasmic reticulum mannosidase I, the enzyme that catalyzes the first mannose  trimming step in mammalian Asn-linked oligosaccharide biosynthesis. J Biol Chem 274:21375-86 (1999) PMID:10409699
* Herscovics A et al. The specificity of the yeast and human class I ER alpha 1,2-mannosidases involved in ER quality control is not as strict previously reported. Glycobiology 12:14G-15G (2002) PMID:12090241
* Avezov E et al. Endoplasmic reticulum (ER) mannosidase I is compartmentalized and required for N-glycan trimming to Man5-6GlcNAc2 in glycoprotein ER-associated degradation. Mol Biol Cell 19:216-25 (2008) PMID:18003979
* Liebminger E et al. Class I alpha-mannosidases are required for N-glycan processing and root development in Arabidopsis thaliana. Plant Cell 21:3850-67 (2009) PMID:20023195
* Prien JM et al. The high mannose glycans from bovine ribonuclease B isomer characterization by ion trap MS. J Am Soc Mass Spectrom 20:539-56 (2009) PMID:19181540
